ASPH: pathway-derived functional interactions
Reactome functional interaction network. Organism: Homo sapiens.

- ASPH acts on [catalysis] F9.
- ASPH inhibits (-) [inhibition] ARNT, COPS5, JUN.
- ASPH is acted on by [activation] SRI.
- ASPH is acted on by [expression control] EP300, STAT3.
- ASPH is functionally linked, without direction, to [same complex] FKBP1B, RYR1, RYR2, RYR3, TRDN.
- ASPH is functionally linked, without direction, to [same reaction] CALM3.
- ASPH is inhibited by (-) [inhibition] CLIC2.